GNB3 (guanine nucleotide binding protein (G protein), beta polypeptide 3)
Signalling relations curated in SPIKE. Organism: Homo sapiens.

- Member of: G-beta proteins (family)